PAQR8
Organism: Homo sapiens
Identifier: Q8TEZ7
Protein name: Membrane progestin receptor beta

Regulation collected from pathway and interaction resources:
- AR (Androgen receptor) regulates transcription of PAQR8 [HTRIdb; PMID 20610535]
- FOXP3 (Forkhead box protein P3) regulates transcription of PAQR8 [HTRIdb; PMID 20554955]

Intercellular roles and location: intracellular, plasma membrane, receptor, transmembrane